Pathway figure: MiRNA and associated inflammatory changes from baseline to hypoglycemia in type 2 diabetes
Paper: MiRNA and associated inflammatory changes from baseline to hypoglycemia in type 2 diabetes. Manjunath Ramanjaneya, et al. Front Endocrinol (Lausanne). 2022;13:917041. PMC9395634, F4
Automatic matches of the figure's words to Homo sapiens gene names (unchecked): TAC3, BAMBI, RIDA, C1QTNF1, TNF, RPS16, TP53, MT2A, RGS5, CRIM1, PAX8, ESR1, FTX, TCIM, LINC00662, SNHG14, SOX2-OT, GNAS-AS1

Caption: Ingenuity pathway analysis of top 10 miRNA that showed differential expression in type 2 diabetic subjects in response to hypoglycemia.
